Polypeptide chain elongation in Pyrenophora tritici-repentis (strain Pt-1C-BFP) (Wheat tan spot fungus) (Drechslera tritici-repentis)

Class: Protein biosynthesis

Member: Elongation factor G, mitochondrial, gene mef1, UniProt B2WBM8
  Location: Mitochondrion
  Function: Mitochondrial GTPase that catalyzes the GTP-dependent ribosomal translocation step during translation elongation. During this step, the ribosome changes from the pre-translocational (PRE) to the post-translocational (POST) state as the newly formed A-site-bound peptidyl-tRNA and P-site-bound deacylated tRNA move to the P and E sites, respectively. Catalyzes the coordinated movement of the two tRNA molecules, the mRNA and conformational changes in the ribosome.
  Evidence for the pathway: by sequence model
